benzoin + NADP(+) = benzil + NADPH + H(+)
Rhea reaction RHEA:25960

Left side:
- benzoin: CHEBI:17682; formula C14H12O2, charge 0; SMILES O=C(c1ccccc1)C(O)c1ccccc1
- NADP(+) [NADP(3−)]: CHEBI:58349; formula C21H25N7O17P3, charge -3; SMILES NC(=O)c1ccc[n+]([C@@H]2O[C@H](COP(=O)([O-])OP(=O)([O-])OC[C@H]3O[C@@H](n4cnc5c(N)ncnc54)[C@H](OP(=O)([O-])[O-])[C@@H]3O)[C@@H](O)[C@H]2O)c1
Right side:
- benzil: CHEBI:51507; formula C14H10O2, charge 0; SMILES O=C(C(=O)c1ccccc1)c1ccccc1
- NADPH [NADPH(4−)]: CHEBI:57783; formula C21H26N7O17P3, charge -4; SMILES NC(=O)C1=CN([C@@H]2O[C@H](COP(=O)([O-])OP(=O)([O-])OC[C@H]3O[C@@H](n4cnc5c(N)ncnc54)[C@H](OP(=O)([O-])[O-])[C@@H]3O)[C@@H](O)[C@H]2O)C=CC1
- H(+) [hydron]: CHEBI:15378; formula H, charge 1; SMILES [H+]
Reaction SMILES (left to right): O=C(C1=CC=CC=C1)C(O)C1=CC=CC=C1.NC(=O)C1=CC=C[N+]([C@@H]2O[C@H](COP(=O)([O-])OP(=O)([O-])OC[C@H]3O[C@@H](N4C=NC5=C4N=CN=C5N)[C@H](OP(=O)([O-])[O-])[C@@H]3O)[C@@H](O)[C@H]2O)=C1>>O=C(C(=O)C1=CC=CC=C1)C1=CC=CC=C1.NC(=O)C1=CN([C@@H]2O[C@H](COP(=O)([O-])OP(=O)([O-])OC[C@H]3O[C@@H](N4C=NC5=C4N=CN=C5N)[C@H](OP(=O)([O-])[O-])[C@@H]3O)[C@@H](O)[C@H]2O)C=CC1.[H+]
Status: approved, chemically balanced.
Gene Ontology function: GO:0004090 carbonyl reductase (NADPH) activity
Specific form of: a secondary alcohol + NADP(+) = a ketone + NADPH + H(+) (RHEA:19257)
General form of 2 reaction(s):
- (R)-benzoin + NADP(+) = benzil + NADPH + H(+) (RHEA:25964)
- (S)-benzoin + NADP(+) = benzil + NADPH + H(+) (RHEA:25968)

Literature: PMID:11796169, PMID:11745140
